Text mining of the figure suggests these Homo sapiens genes: HMOX1, F8, POR, ALAD, HMBS, UROD, CNR1, HMOX2, SCD, PPOX, UROS

Caption: Chlorophyll metabolic pathway in drought-stress grapevine leaves. GLTL, Glutamate tRNA ligase; HemA, Glutamate tRNA reductase 1; GSA, Glutamate-1-semialdehyde; ALAD, Delta-aminolevulinic acid dehydrates; PBGD, porphobilinogen deaminase; UROS, Uroporphyrinogen III synthase; RMA1, Radical S-adenosyl methionine domain-containing protein 1; PPOX1; Proporphynogen oxidase 1; PPOX, Proporphynogen oxidase; UROD, Uroporphyrinogen III decarboxylase; CHLH, Magnesium chelatase H subunit; CHL1, Magnesium-chelatase I subunit; CHLD, Magnesium chelatase D subunit; CHLM, Mg-proto IX methyltransferase; CRD1, Mg-protophyrin IX monomethylester (oxidative) cyclase; POR, Protochlorophyllide oxidoreductase; DHR, Dehydrogenase/reductase SDR family member; SCD, Short chain dehydrogenase, TIC32; CHLG, CAO; Chlorophyllide a oxygenase; CBR, Chlorophyll(ide) b reductase NYC1; CLH1, Chlorophyllase-I; CLH2, Chlorophyllase-II; PAO, Pheophorbide a oxygenase; PDT, Protochlorophyllide-dependent translocon component 52.
Paper: Insights into grapevine defense response against drought as revealed by biochemical, physiological and RNA-Seq analysis. Muhammad Salman Haider, et al. Sci Rep. 2017;7:13134. PMC5640638, F1
Pathway figure: Chlorophyll metabolic pathway in drought-stress grapevine leaves
